NAD(+) biosynthesis in Shewanella baltica (strain OS185)

Class: Cofactor biosynthesis

Sub-pathway: deamido-NAD(+) from nicotinate D-ribonucleotide
Step 1 of 1: Probable nicotinate-nucleotide adenylyltransferase, gene nadD (Shew185_3314), UniProt A6WRK2, EC 2.7.7.18
  nicotinate beta-D-ribonucleotide + ATP + H(+) = deamido-NAD(+) + diphosphate [RHEA:22860]
  Function: Catalyzes the reversible adenylation of nicotinate mononucleotide (NaMN) to nicotinic acid adenine dinucleotide (NaAD).
  Evidence for the pathway: by sequence model

Sub-pathway: NAD(+) from deamido-NAD(+) (ammonia route)
Step 1 of 1: NH(3)-dependent NAD(+) synthetase, gene nadE (Shew185_2581), UniProt A6WPH7, EC 6.3.1.5
  deamido-NAD(+) + NH4(+) + ATP = AMP + diphosphate + NAD(+) + H(+) [RHEA:21188]
  Evidence for the pathway: by sequence model
